MNXR122680: reaction in the MetaNetX namespace

Reaction: Heliocide H3 + a reduced two electron carrier = beta-myrcene + hemigossypolone + Acceptor
Not balanced or not checked.
Compounds:
- Heliocide H3 (MNXM18319; chebi:172650), C25H30O5, charge 0, SMILES CC(C)=CCCC1=CCC2C(=O)C3=C(C(=O)C2(C)C1)C(C(C)C)=C(O)C(O)=C3C=O
- a reduced two electron carrier (MNXM36; metacycM:Donor-H2), H4*, charge 0, SMILES [H][*]([H])([H])[H]
- beta-myrcene (MNXM2022; chebi:17221), C10H16, charge 0, SMILES C=CC(=C)CCC=C(C)C
- hemigossypolone (MNXM738948; metacycM:CPD-9749), C15H15O5, charge -1, SMILES CC(C)C1=C2C(=O)C(C)CC(=O)C2=C(C=O)C([O-])=C1O
- Acceptor (MNXM8975; keggC:C00028)

The same reaction in each source database:
- MetaCyc RXN-9178: hemigossypolone + beta-myrcene + an oxidized electron carrier => heliocide H3 + a reduced two electron carrier
- ModelSEED rxn43067: Myrcene + Acceptor + hemigossypolone = HH3 + Donor-H2
